Organism: Schizosaccharomyces pombe
Source: Gene Ontology annotations (PomBase)

Targets (1):
- msp1 (SPBC1718.06), dynamin family GTPase Msp1: target of serine-type endopeptidase activity, experiment, PMID 20621843

Protein: rbd1
Regulator gene: SPBC13E7.11, rhomboid protease
